Category: Brain cancer cells (part 1 of 2)
Organism: Homo sapiens
Source: Vesiclepedia, tissue

Members (5181):
1. 2, A2M, A2ML1, AACS, AARS1, AARS2, AASDHPPT, AATF, ABCA1, ABCA2, ABCB1, ABCB6, ABCB8, ABCC11, ABCC3, ABCC4, ABCC5, ABCD1, ABCD3, ABCE1, ABCF1, ABCF3, ABCG1, ABCG2, ABHD10, ABHD11, ABHD14B, ABHD17B, ABHD17C, ABI1, ABI2, ABI3, ABI3BP, ABLIM3, ABRACL, ABRAXAS2, ACAA1, ACAA2, ACACA, ACACB, ACAD9, ACADM, ACADS, ACADSB, ACADVL, ACAP1, ACAT1, ACAT2, ACBD3, ACBD5
2. ACBD6, ACBD7, ACE, ACE2, ACKR3, ACLY, ACO1, ACO2, ACOT1, ACOT13, ACOT7, ACOT9, ACOX3, ACP1, ACP2, ACP3, ACP5, ACSL3, ACSL4, ACSL5, ACSS2, ACTA1, ACTA2, ACTB, ACTBL2, ACTC1, ACTG1, ACTL8, ACTN4, ACTR10, ACTR1A, ACTR1B, ACTR2, ACTR3, ACVR1, ACY1, ACYP1, ACYP2, ADA, ADAM10, ADAM15, ADAM17, ADAM18, ADAM9, ADAMTS12, ADAMTS13, ADAMTS15, ADAMTS16, ADAMTS19, ADAMTS3
3. ADAMTS4, ADAMTS7, ADAMTSL3, ADAMTSL4, ADAMTSL5, ADCY4, ADCY6, ADCY7, ADCY9, ADD1, ADD3, ADGRE2, ADGRE5, ADGRF1, ADGRG1, ADGRG2, ADGRG6, ADGRL2, ADH5, ADIPOR1, ADISSP, ADPGK, ADPRS, ADRA1D, ADRA2A, ADRB2, ADRM1, ADSL, ADSS2, AEBP1, AFDN, AFF4, AFG2A, AFG3L2, AGA, AGFG1, AGK, AGL, AGO2, AGPAT5, AGPS, AGR2, AGR3, AGRN, AGTRAP, AHCY, AHNAK, AHNAK2, AHR, AIDA
4. AIF1, AIF1L, AIFM1, AIFM2, AIMP1, AIMP2, AIP, AIRIM, AJUBA, AK2, AK3, AK4, AKAP1, AKAP11, AKAP12, AKAP13, AKAP14, AKAP9, AKR1A1, AKR1B1, AKR1C1, AKR1C3, AKR1D1, AKR7A2, AKR7A3, AKT1, ALAD, ALCAM, ALDH16A1, ALDH18A1, ALDH1A1, ALDH1A2, ALDH1A3, ALDH1B1, ALDH1L1, ALDH1L2, ALDH2, ALDH3A1, ALDH3A2, ALDH3B1, ALDH4A1, ALDH5A1, ALDH7A1, ALDOC, ALG1, ALG14, ALG2, ALG5, ALK, ALKAL2
5. ALKBH5, ALOX12, ALOX12B, ALPG, ALPK3, ALPP, AMACR, AMDHD2, AMIGO2, AMPD2, ANAPC1, ANAPC10, ANAPC2, ANAPC4, ANAPC5, ANAPC7, ANG, ANGEL2, ANGPT1, ANGPTL1, ANGPTL2, ANGPTL4, ANK1, ANK3, ANKFY1, ANKH, ANKRD12, ANKRD13A, ANKRD22, ANKRD27, ANKRD28, ANKRD36, ANKRD44, ANKRD61, ANKUB1, ANKZF1, ANLN, ANO10, ANO6, ANP32A, ANP32B, ANPEP, ANTXR1, ANTXR2, ANXA1, ANXA10, ANXA11, ANXA13, ANXA2, ANXA3
6. ANXA5, ANXA6, ANXA7, ANXA8, ANXA8L1, AOX1, AP1B1, AP1G1, AP1M1, AP1M2, AP1S1, AP1S3, AP2A1, AP2A2, AP2B1, AP2S1, AP3B1, AP3M1, AP3S1, AP3S2, APBB1IP, APEH, APEX1, APH1A, API5, APIP, APLP2, APOA1, APOB, APOC1, APOC2, APOC3, APOD, APOE, APOL2, APOM, APOO, APOOL, APP, APPL1, APRT, AQR, ARAP1, ARCN1, AREG, ARF1, ARF4, ARF5, ARF6, ARFGAP1
7. ARFGEF1, ARFGEF2, ARFIP2, ARFRP1, ARG1, ARHGAP1, ARHGAP15, ARHGAP17, ARHGAP18, ARHGAP26, ARHGAP29, ARHGAP32, ARHGAP45, ARHGAP5, ARHGDIA, ARHGDIB, ARHGEF1, ARHGEF10, ARHGEF10L, ARHGEF12, ARHGEF16, ARHGEF17, ARHGEF2, ARHGEF40, ARHGEF6, ARHGEF7, ARID1A, ARID5A, ARL1, ARL15, ARL2, ARL2BP, ARL3, ARL4A, ARL4C, ARL6, ARL6IP1, ARL6IP5, ARL8A, ARL8B, ARMC10, ARMC8, ARMC9, ARMT1, ARPC1A, ARPC1B, ARPC2, ARPC3, ARPC4, ARPC5
8. ARPC5L, ARRB1, ARRDC1, ARRDC3, ARSA, ARSH, ARSI, ARVCF, ASAH1, ASB9, ASCC3, ASF1B, ASH2L, ASIC4, ASL, ASNS, ASPH, ASPM, ASPSCR1, ASRGL1, ASS1, ASXL3, ATAD3A, ATAD3B, ATG3, ATG7, ATG9A, ATIC, ATL2, ATOH7, ATOX1, ATP10A, ATP11A, ATP11B, ATP11C, ATP12A, ATP13A1, ATP13A3, ATP1A1, ATP1A2, ATP1A3, ATP1A4, ATP1B1, ATP2A2, ATP2A3, ATP2B1, ATP2B2, ATP2B3, ATP2B4, ATP2C1
9. ATP4A, ATP4B, ATP5F1A, ATP5F1B, ATP5F1C, ATP5F1D, ATP5MC1, ATP5ME, ATP5MF, ATP5MG, ATP5MK, ATP5PD, ATP5PF, ATP5PO, ATP6AP1, ATP6V0A1, ATP6V0A2, ATP6V0D1, ATP6V0D2, ATP6V1A, ATP6V1B1, ATP6V1B2, ATP6V1C1, ATP6V1D, ATP6V1E1, ATP6V1G1, ATP6V1H, ATP8B1, ATP8B4, ATP9B, ATR, ATRN, ATRX, ATXN10, ATXN2L, ATXN7L3B, AUH, AUP1, AURKB, AVL9, AZGP1, AZU1, B2M, B3GALNT1, B3GALT5, B3GALT6, B3GAT3, B3GNT3, B4GALT1, B4GALT3
10. B4GALT4, B4GALT5, BABAM1, BABAM2, BACE2, BAG2, BAG3, BAG5, BAG6, BAIAP2, BAIAP2L1, BANF1, BASP1, BAX, BAZ1A, BAZ1B, BCAM, BCAP29, BCAP31, BCAS2, BCAT1, BCCIP, BCHE, BCL2, BCL2L1, BCL2L12, BCL2L13, BCLAF1, BCR, BCS1L, BDH1, BEST4, BET1, BET1L, BHLHA15, BHMT, BHMT2, BID, BIN1, BIRC5, BIRC6, BLMH, BLOC1S1, BLOC1S2, BLOC1S4, BLOC1S6, BLTP1, BLVRA, BLVRB, BMP1
11. BMP2, BMP2K, BMP4, BMP6, BMP7, BMX, BNIP2, BNIP3, BNIPL, BOD1L1, BOLA2, BOP1, BPI, BPIFA1, BPIFB1, BPNT1, BPTF, BRAT1, BRCC3, BRD10, BRD4, BRI3, BRIX1, BRK1, BROX, BRWD3, BST1, BST2, BTAF1, BTF3, BTF3L4, BTK, BTN2A1, BTN3A2, BUB3, BUD23, BUD31, BYSL, BZW1, BZW2, C10orf67, C11orf52, C11orf54, C11orf68, C17orf75, C19orf12, C1QBP, C1QL1, C1QTNF1, C1QTNF3
12. C1QTNF6, C1R, C1S, C1orf21, C1orf50, C21orf58, C2CD5, C2orf49, C2orf72, C2orf88, C3, C3orf49, C4B, C4BPA, C4orf17, C5, C8B, C8orf33, C8orf82, CA12, CA13, CA14, CA2, CAB39, CAB39L, CABYR, CACNA1E, CACNA2D1, CACNA2D2, CACNA2D4, CACYBP, CAD, CADM1, CADM4, CALB2, CALCA, CALCB, CALD1, CALHM2, CALHM4, CALHM5, CALM1, CALML5, CALR, CALU, CAMK2B, CAMK2D, CAMK2G, CAND1, CANX
13. CAP1, CAP2, CAPG, CAPN1, CAPN2, CAPN5, CAPN6, CAPN7, CAPN9, CAPNS1, CAPRIN1, CAPS, CAPZA1, CAPZA2, CAPZB, CARD16, CARHSP1, CARM1, CARMIL1, CARMIL2, CARS1, CASK, CASP1, CASP14, CASP2, CASP3, CASP6, CASP7, CASR, CAT, CAV1, CAV2, CAVIN2, CAVIN3, CBR3, CBR4, CBS, CBX1, CBX3, CBX5, CBY1, CC2D1A, CCAR1, CCBE1, CCDC124, CCDC169, CCDC25, CCDC30, CCDC47, CCDC50
14. CCDC54, CCDC57, CCDC6, CCDC73, CCDC80, CCDC88A, CCL20, CCL5, CCM2, CCN1, CCN2, CCN3, CCN4, CCN5, CCNB1, CCND2, CCNY, CCNYL1, CCR1, CCRL2, CCS, CCT2, CCT3, CCT4, CCT5, CCT6A, CCT6B, CCT7, CCZ1B, CD101, CD109, CD14, CD151, CD274, CD276, CD28, CD2AP, CD320, CD33, CD36, CD37, CD38, CD3D, CD3E, CD4, CD40, CD40LG, CD46, CD47, CD5
15. CD53, CD55, CD59, CD6, CD63, CD7, CD82, CD83, CD8A, CD9, CD99, CD99L2, CDA, CDC123, CDC16, CDC23, CDC27, CDC37, CDC42, CDC42BPB, CDC42SE1, CDC42SE2, CDC45, CDC5L, CDC73, CDCA8, CDCP1, CDH1, CDH13, CDH17, CDH2, CDH3, CDHR2, CDIPT, CDK1, CDK10, CDK11A, CDK4, CDK5, CDK5RAP3, CDK6, CDK9, CDKN2A, CDKN2AIPNL, CDKN2C, CDO1, CDS2, CDSN, CDV3, CEACAM1
16. CEACAM5, CEACAM6, CEACAM8, CEBPZ, CELA1, CELF1, CELF2, CEMIP, CEMIP2, CENPE, CENPF, CEP135, CEP170, CEP41, CEP89, CERS2, CES1, CES2, CES5A, CETN2, CFAP20, CFAP298, CFAP54, CFD, CFH, CFI, CFL1, CGB1, CGNL1, CHAC2, CHAF1B, CHCHD3, CHCHD6, CHD1, CHD3, CHD4, CHD5, CHD6, CHERP, CHGA, CHGB, CHKA, CHLSN, CHMP1A, CHMP1B, CHMP2A, CHMP4A, CHMP4B, CHMP4C, CHMP5
17. CHMP6, CHN2, CHORDC1, CHP1, CHRDL1, CHRFAM7A, CHST11, CHST14, CHST4, CHSY3, CHURC1, CIAO2B, CIAPIN1, CILP, CILP2, CINP, CIP2A, CIRBP, CISD1, CISD2, CIT, CKAP4, CKAP5, CKB, CKM, CKMT1A, CKS1B, CLCA2, CLCN3, CLCN5, CLCN7, CLDN10, CLDN11, CLDN12, CLDN2, CLDN4, CLDN6, CLDN8, CLEC11A, CLEC12A, CLIC1, CLIC5, CLIC6, CLINT1, CLIP1, CLMP, CLN3, CLN6, CLNS1A, CLPP
18. CLPTM1L, CLRN3, CLSTN1, CLSTN2, CLSTN3, CLTA, CLTC, CLTCL1, CLU, CLUH, CMAS, CMBL, CMC1, CMIP, CMPK1, CMTM4, CMTM6, CMTM7, CMTR1, CNBD2, CNBP, CNDP2, CNIH4, CNN1, CNN2, CNN3, CNNM3, CNOT1, CNOT10, CNOT11, CNOT2, CNOT3, CNOT7, CNOT9, CNP, CNPY2, CNPY3, CNRIP1, CNTROB, COA3, COASY, COBLL1, COG1, COG3, COG4, COG5, COG6, COG7, COG8, COL10A1
19. COL12A1, COL14A1, COL15A1, COL16A1, COL18A1, COL19A1, COL1A1, COL1A2, COL21A1, COL24A1, COL26A1, COL2A1, COL3A1, COL4A1, COL4A2, COL4A5, COL4A6, COL5A1, COL5A2, COL5A3, COL6A1, COL6A2, COL6A3, COL7A1, COL8A1, COL9A1, COL9A3, COLEC10, COLGALT1, COMMD1, COMMD10, COMMD2, COMMD3, COMMD4, COMMD5, COMMD6, COMMD9, COMT, COMTD1, COPA, COPB1, COPG1, COPG2, COPS2, COPS4, COPS5, COPS6, COPS7B, COPS8, COPZ1
20. COQ4, COQ6, COQ9, CORO1A, CORO1C, CORO6, CORO7, COTL1, COX17, COX20, COX4I1, COX5A, COX5B, COX6B1, COX6C, COX7A2, COX7A2L, COX7C, CP, CPA4, CPD, CPED1, CPLX2, CPM, CPNE1, CPNE3, CPNE7, CPNE8, CPOX, CPPED1, CPQ, CPS1, CPSF2, CPSF3, CPSF6, CPSF7, CPT2, CPTP, CPVL, CPZ, CRABP1, CRABP2, CRACDL, CRB1, CRB3, CRCP, CREG1, CRIM1, CRIP1, CRIP2
21. CRK, CRKL, CRMP1, CRTAP, CRYAB, CRYBB1, CRYBG1, CRYBG3, CRYL1, CRYM, CRYZ, CS, CSAD, CSE1L, CSF2RA, CSK, CSNK1A1, CSNK1G1, CSNK1G2, CSNK1G3, CSNK2A1, CSNK2A2, CSNK2B, CSPG4, CSRP1, CSRP2, CST1, CST3, CST6, CSTA, CSTB, CSTF1, CSTF2, CSTF3, CT45A2, CT55, CTAG1B, CTBP2, CTCFL, CTDSP1, CTDSPL, CTH, CTHRC1, CTNNA2, CTNNA3, CTNNB1, CTNNBIP1, CTNNBL1, CTPS2, CTSB
22. CTSD, CTSF, CTSG, CTSH, CTSK, CTSL, CTSS, CTSV, CTSZ, CTTN, CUL1, CUL2, CUL3, CUL4A, CUL4B, CUL5, CUL9, CWC22, CWC27, CXCL1, CXCL12, CXCL16, CXCL5, CXCL8, CXCR4, CYB561D2, CYB5A, CYB5B, CYB5R1, CYB5R2, CYB5R3, CYBA, CYBB, CYBRD1, CYC1, CYFIP1, CYGB, CYRIA, CYRIB, CYSRT1, CYTL1, CZIB, DAAM1, DAAM2, DAB1, DAB2, DAD1, DAGLB, DAP3, DARS1
23. DARS2, DAZAP1, DBI, DBN1, DBNL, DBT, DCAF1, DCAF16, DCAF6, DCBLD2, DCC, DCDC1, DCK, DCLK1, DCN, DCPS, DCT, DCTD, DCTN1, DCTN2, DCTN3, DCTN4, DCTN5, DCTN6, DCTPP1, DCUN1D1, DCUN1D3, DCUN1D5, DCXR, DDAH1, DDAH2, DDB1, DDI2, DDOST, DDR1, DDR2, DDRGK1, DDT, DDX18, DDX19A, DDX20, DDX21, DDX23, DDX24, DDX25, DDX27, DDX39B, DDX3Y, DDX42, DDX46
24. DDX47, DDX5, DDX50, DDX54, DDX56, DDX6, DDX60, DECR1, DEFA5, DEGS1, DEK, DENND2D, DENR, DEPDC7, DEPTOR, DERA, DERL1, DES, DFFA, DGAT1, DGKA, DHCR7, DHFR, DHPS, DHRS3, DHRS4, DHRS7, DHRS7B, DHX15, DHX16, DHX29, DHX30, DHX36, DHX38, DHX57, DHX8, DHX9, DIABLO, DIAPH1, DIAPH2, DIAPH3, DICER1, DIMT1, DIP2A, DIP2B, DIP2C, DIRAS1, DIRAS2, DIRAS3, DIS3
25. DKC1, DKK1, DKK3, DLAT, DLD, DLG1, DLG3, DLGAP4, DLL3, DLST, DMBT1, DMD, DNAAF5, DNAH10, DNAH2, DNAH6, DNAI2, DNAJA1, DNAJA3, DNAJA4, DNAJB1, DNAJB11, DNAJB12, DNAJB4, DNAJB6, DNAJB9, DNAJC1, DNAJC10, DNAJC11, DNAJC13, DNAJC16, DNAJC19, DNAJC2, DNAJC5, DNAJC8, DNASE1L1, DNER, DNLZ, DNM1, DNM1L, DNM2, DNM3, DNMT1, DNPEP, DNPH1, DNTTIP1, DOCK1, DOCK10, DOCK11, DOCK2
26. DOCK5, DOCK7, DOCK8, DOCK9, DOHH, DOLPP1, DOP1B, DPCD, DPEP1, DPF2, DPH5, DPM1, DPM3, DPP3, DPP4, DPP7, DPP9, DPY30, DPYSL2, DPYSL4, DRAP1, DRG1, DSC1, DSC2, DSC3, DSCR4, DSG1, DSG2, DSP, DST, DSTN, DTD1, DTNB, DTYMK, DUOX1, DUSP2, DUSP23, DUSP3, DUT, DYNC1H1, DYNC1I1, DYNC1I2, DYNC1LI1, DYNC1LI2, DYNLL1, DYNLRB1, DYNLT1, DYNLT3, DYSF, E2F2
27. E2F7, E2F8, EBF2, EBI3, EBNA1BP2, EBP, ECE1, ECH1, ECHDC1, ECHDC3, ECHS1, ECI1, ECM1, ECM2, ECPAS, EDC3, EDF1, EDIL3, EDNRB, EEA1, EEF1A1, EEF1A2, EEF1B2, EEF1D, EEF1E1, EEF1G, EEF2, EFCAB5, EFEMP1, EFEMP2, EFHD1, EFL1, EFNB2, EFNB3, EFR3A, EFTUD2, EGFL8, EGFR, EHBP1L1, EHD1, EHD2, EHD3, EI24, EIF1, EIF1AD, EIF1B, EIF2A, EIF2AK2, EIF2B1, EIF2B2
28. EIF2B3, EIF2B4, EIF2B5, EIF2S1, EIF2S2, EIF2S3, EIF3A, EIF3B, EIF3C, EIF3D, EIF3E, EIF3G, EIF3H, EIF3I, EIF3J, EIF3K, EIF3L, EIF3M, EIF4A1, EIF4A2, EIF4A3, EIF4E, EIF4E2, EIF4G1, EIF4G2, EIF4G3, EIF5, EIF5A, EIF5B, EIF6, EIPR1, ELAC2, ELANE, ELAPOR1, ELAVL1, ELMO1, ELMO2, ELMOD2, ELOB, ELOC, ELOVL1, ELOVL5, ELP1, ELP3, EMB, EMC1, EMC10, EMC2, EMC3, EMC6
29. EMC7, EMC8, EMD, EMG1, EMILIN1, EMILIN2, EML2, EML3, EML4, EMP3, ENAH, ENDOD1, ENO1, ENO3, ENOPH1, ENPEP, ENPP1, ENPP3, ENPP4, ENTPD2, ENTPD8, ENTR1, ENTREP3, ENY2, EPB41, EPB41L1, EPB41L2, EPB41L3, EPB41L4B, EPB41L5, EPCAM, EPDR1, EPG5, EPHA2, EPHA3, EPHA6, EPHA8, EPHB1, EPHB2, EPHB3, EPHB4, EPHB6, EPN1, EPN3, EPPK1, EPRS1, EPS15L1, EPS8, EPS8L1, EPS8L3
30. EPX, ERAP1, ERAP2, ERBB2, ERBB3, ERBB4, ERC1, ERCC6L, EREG, ERG28, ERGIC1, ERGIC2, ERGIC3, ERI1, ERICH5, ERLIN1, ERLIN2, ERMP1, ERO1A, ERP29, ESAM, ESRP1, ESYT1, ESYT2, ETFA, ETFB, ETFDH, ETHE1, EVA1A, EVA1B, EVI2B, EVL, EVPL, EWSR1, EXOC1, EXOC2, EXOC3, EXOC5, EXOC6, EXOC6B, EXOC7, EXOC8, EXOSC1, EXOSC10, EXOSC2, EXOSC3, EXOSC4, EXOSC5, EXOSC8, EXOSC9
31. EXT1, EZR, F10, F11R, F2R, F8A3, FAAH2, FABP3, FABP5, FABP6, FABP7, FADD, FAF1, FAF2, FAH, FAHD1, FAHD2A, FAM107B, FAM120A, FAM136A, FAM162A, FAM168A, FAM168B, FAM171A1, FAM180A, FAM186A, FAM20C, FAM210A, FAM234A, FAM241B, FAM3B, FAM3C, FAM83C, FAM91A1, FAM98B, FANCI, FAP, FARP1, FARP2, FARSA, FARSB, FAS, FASN, FAT1, FAT2, FAT4, FBL, FBLL1, FBLN1, FBLN2
32. FBLN5, FBLN7, FBN1, FBN2, FBN3, FBP1, FBXL12, FBXO2, FCAR, FCGBP, FCGR2A, FCHO1, FCHO2, FCRLA, FDFT1, FDPS, FDXR, FECH, FEN1, FERMT1, FERMT2, FERMT3, FGA, FGB, FGF2, FGFBP1, FGFBP2, FGFRL1, FGG, FGL1, FH, FHDC1, FHL1, FHL2, FIBIN, FIBP, FICD, FJX1, FKBP11, FKBP15, FKBP1A, FKBP2, FKBP3, FKBP4, FKBP5, FKBP9, FLAD1, FLII, FLNA, FLNB
33. FLNC, FLOT2, FLRT3, FLT1, FLT4, FLVCR1, FMN1, FMNL2, FMNL3, FMR1, FN3K, FN3KRP, FNTA, FOLR1, FOXN4, FOXO1, FREM2, FRG1, FRMD6, FRMD8, FRRS1, FRS2, FRYL, FSCN1, FST, FSTL1, FTH1, FTO, FTSJ3, FUBP1, FUCA1, FUCA2, FUNDC1, FUOM, FUS, FUT3, FUT8, FXN, FXR1, FXR2, FXYD2, FXYD3, FXYD6, FXYD7, FYN, FZD2, FZD7, G3BP1, G3BP2, G6PD
34. GABARAP, GABARAPL2, GABRQ, GAK, GAL, GAL3ST1, GALE, GALK1, GALK2, GALM, GALNS, GALNT14, GALNT2, GALNT3, GAMT, GAN, GANAB, GAP43, GAPDH, GAPDHS, GAPVD1, GAR1, GARS1, GART, GAS6, GAS7, GATAD2B, GATD1, GBA1, GBA2, GBE1, GBP1, GBP2, GCA, GCC1, GCDH, GCHFR, GCLC, GCLM, GCN1, GCSH, GDA, GDE1, GDF10, GDF15, GDI2, GDPD5, GEMIN2, GEMIN4, GET3
35. GET4, GFAP, GFM1, GFM2, GFPT1, GFUS, GGA2, GGACT, GGCT, GGCX, GGH, GGPS1, GGT5, GHDC, GHITM, GID8, GIGYF2, GIMAP5, GINS1, GINS2, GINS3, GINS4, GIT1, GJA1, GJA10, GJB1, GKAP1, GLB1, GLDC, GLG1, GLIPR1, GLIPR2, GLMN, GLMP, GLO1, GLOD4, GLRX, GLRX3, GLRX5, GLS, GLT8D1, GLT8D2, GLTP, GLUD2, GLYR1, GM2A, GMDS, GMFB, GMFG, GMNN
36. GMPPA, GMPPB, GMPR, GMPS, GNA11, GNA13, GNA14, GNA15, GNAI1, GNAI2, GNAI3, GNAO1, GNAS, GNAT2, GNAT3, GNAZ, GNB1, GNB1L, GNB4, GNE, GNG11, GNG12, GNG2, GNG4, GNG5, GNG7, GNGT2, GNL1, GNL3, GNPDA1, GNPDA2, GNS, GOLGA3, GOLGA4, GOLGA7, GOLGA7B, GOLGB1, GOLIM4, GOLM1, GOLM2, GOLPH3, GOLPH3L, GOLT1B, GORASP2, GOSR1, GOT1, GOT2, GP1BB, GP2, GPA33
37. GPC1, GPC2, GPC4, GPC6, GPD1, GPD1L, GPD2, GPI, GPM6A, GPN1, GPN2, GPN3, GPNMB, GPR107, GPR119, GPR135, GPR143, GPR149, GPR183, GPR39, GPR89B, GPRC5A, GPRC5B, GPRC5C, GPRIN1, GPS1, GPX1, GPX2, GPX3, GPX4, GPX8, GRAP2, GRB7, GREB1, GREB1L, GREM2, GRHL2, GRHPR, GRIK1, GRIN2A, GRIPAP1, GRK2, GRK5, GRK6, GRN, GRPEL1, GRPR, GRSF1, GSDMD, GSE1
38. GSK3A, GSK3B, GSKIP, GSN, GSPT2, GSR, GSS, GSTA2, GSTK1, GSTM1, GSTM2, GSTM3, GSTM4, GSTO1, GSTP1, GSTT1, GSTT2B, GSTZ1, GTF2A2, GTF2E2, GTF2F1, GTF2I, GTF3C5, GTPBP1, GTPBP4, GUCD1, GULP1, GYPA, GYS1, GZMB, H1-0, H1-10, H1-2, H1-5, H2AC12, H2AC18, H2AC21, H2AC6, H2AX, H2AZ2, H2BC1, H2BC12, H2BC13, H2BC26, H2BC7, H2BC9, H3-3A, H3C11, H3C15, HABP2
39. HACD3, HADHA, HADHB, HAGH, HAPLN1, HAPLN3, HARS1, HAS2, HAT1, HAUS1, HAUS2, HAUS6, HAUS7, HAUS8, HAVCR1, HBA2, HBB, HBD, HBE1, HBG1, HBS1L, HBZ, HCFC1, HCK, HCLS1, HDAC1, HDAC2, HDAC3, HDAC6, HDDC2, HDGF, HDGFL1, HDHD2, HDHD5, HDLBP, HEATR3, HEATR5A, HEATR5B, HEATR6, HEBP1, HEBP2, HECTD1, HECTD3, HELZ2, HEPH, HERC2, HERC4, HERC5, HEXA, HEXB
40. HEXIM1, HFE, HGS, HIBADH, HIBCH, HIC2, HID1, HIF1AN, HIGD1A, HINT1, HINT2, HINT3, HIP1R, HK1, HK2, HKDC1, HLA-A, HLA-B, HLA-C, HLA-DPB1, HLA-DRA, HLA-DRB1, HLA-DRB3, HLA-DRB4, HLA-E, HLA-G, HMBS, HMCES, HMCN1, HMCN2, HMGA1, HMGB2, HMGB3, HMGCL, HMGCS1, HMOX1, HMOX2, HNRNPA0, HNRNPA1, HNRNPA1L2, HNRNPA2B1, HNRNPA3, HNRNPAB, HNRNPC, HNRNPD, HNRNPDL, HNRNPH3, HNRNPK, HNRNPL, HNRNPLL
41. HNRNPM, HNRNPR, HNRNPU, HNRNPUL1, HNRNPUL2, HOGA1, HOMER3, HP, HP1BP3, HPCAL1, HPGD, HPR, HPRT1, HS1BP3, HS3ST1, HS3ST3B1, HSD17B10, HSD17B11, HSD17B12, HSD17B2, HSD17B4, HSD17B8, HSD3B7, HSDL2, HSP90AA1, HSP90AA4P, HSP90AB1, HSP90B1, HSPA12A, HSPA13, HSPA14, HSPA1A, HSPA1L, HSPA2, HSPA4, HSPA4L, HSPA5, HSPA6, HSPA8, HSPA9, HSPB1, HSPB6, HSPB7, HSPBP1, HSPD1, HSPG2, HSPH1, HTATIP2, HTATSF1, HTRA1
42. HTRA2, HTRA3, HUS1, HVCN1, HYAL2, HYCC1, HYOU1, HYPK, IARS1, IARS2, ICAM1, ICAM2, ICAM3, ICAM5, IDE, IDH1, IDH2, IDH3A, IDH3B, IDI1, IER3IP1, IFI16, IFI30, IFI35, IFI44, IFI44L, IFIT1, IFIT2, IFIT3, IFIT5, IFITM1, IFITM2, IFITM3, IFNGR1, IFRD1, IFT20, IFT22, IFT25, IFT27, IFT46, IFT57, IGBP1, IGF1R, IGF2, IGF2BP1, IGF2BP2, IGF2R, IGFALS, IGFBP2, IGFBP3
43. IGFBP4, IGFBP5, IGFBP6, IGFBP7, IGHV1-69, IGHV3-23, IGKV3-20, IGLL5, IGSF10, IKBIP, IKBKB, IKBKG, IKZF3, IL10RB, IL13RA2, IL17RA, IL1RAP, IL1RAPL1, IL26, IL33, IL4I1, IL6R, IL6ST, IL7R, ILF2, ILF3, ILK, ILKAP, ILVBL, IMMT, IMP3, IMP4, IMPA1, IMPA2, IMPDH1, IMPDH2, INCENP, INHBA, INHBE, INPP1, INPP4B, INPP5A, INPP5D, INPPL1, INSR, INTS2, INTS4, INTS5, INTS9, IPO11
44. IPO13, IPO4, IPO5, IPO7, IPO8, IPO9, IQGAP1, IQGAP2, IQGAP3, IRAK1, IREB2, IRF3, IRF5, ISG15, ISG20, ISOC1, ISOC2, IST1, ITCH, ITFG1, ITGA1, ITGA11, ITGA2, ITGA3, ITGA5, ITGA6, ITGA7, ITGA8, ITGA9, ITGAL, ITGAM, ITGAV, ITGB1, ITGB1BP1, ITGB2, ITGB3, ITGB3BP, ITGB4, ITGB5, ITGB6, ITGB7, ITGB8, ITIH2, ITIH5, ITIH6, ITLN1, ITM2A, ITM2B, ITM2C, ITPA
45. ITPK1, ITPR1, ITPR2, ITPR3, ITPRID1, ITSN1, JAG1, JAGN1, JAK1, JAK2, JAK3, JAM3, JCHAIN, JOSD1, JPT1, JUNB, JUP, KANK1, KANK2, KARS1, KATNA1, KATNAL1, KATNAL2, KBTBD4, KCMF1, KCNAB3, KCNE1, KCNH4, KCNN4, KCT2, KCTD12, KCTD5, KCTD6, KDELR1, KDM1A, KDM3A, KDM7A, KDR, KEAP1, KGD4, KHDRBS1, KHSRP, KIAA0319, KIAA0319L, KIAA1549L, KIAA2013, KIDINS220, KIF11, KIF13A, KIF13B
46. KIF14, KIF15, KIF18A, KIF20A, KIF20B, KIF23, KIF2C, KIF3B, KIF4A, KIF4B, KIF5B, KIF5C, KIFAP3, KIFBP, KIN, KIR3DL2, KIRREL1, KIT, KIZ, KLC1, KLC2, KLC4, KLF5, KLHL15, KLHL17, KLHL28, KLK10, KLK6, KNTC1, KPNA1, KPNA2, KPNA3, KPNA4, KPRP, KRAS, KRR1, KRT1, KRT13, KRT18, KRT19, KRT2, KRT3, KRT32, KRT76, KRT78, KRT9, KRTAP13-2, KRTAP26-1, KRTAP3-3, KRTCAP2
47. KRTCAP3, KTN1, KYAT3, KYNU, L1CAM, LAD1, LAGE3, LAIR1, LAMA1, LAMA2, LAMA3, LAMA4, LAMB2, LAMB3, LAMC1, LAMC2, LAMP1, LAMP2, LAMTOR1, LAMTOR2, LAMTOR3, LAMTOR4, LAMTOR5, LANCL1, LANCL2, LAP3, LAPTM4A, LAPTM4B, LARGE1, LARP1, LARP4B, LARP7, LARS1, LASP1, LAT, LAT2, LAYN, LBP, LBR, LCA5L, LCAT, LCMT1, LCN2, LCP1, LDHA, LDLR, LDLRAP1, LEFTY1, LEMD2, LEPROT
48. LEPROTL1, LETM1, LFNG, LGALS1, LGALS12, LGALS3BP, LGALS4, LGALS7B, LGALS8, LGALS9, LGALSL, LGI2, LGMN, LGR4, LIG1, LIG3, LIMA1, LIMD2, LIME1, LIMS1, LIN7A, LIN7C, LINC00587, LIPA, LIPE, LIPG, LIPH, LIPM, LLGL1, LLGL2, LMAN1, LMAN2L, LMBRD1, LMBRD2, LMF2, LMNA, LMNB1, LMNB2, LMO7, LNPEP, LNPK, LONP1, LOX, LOXL1, LOXL2, LOXL3, LOXL4, LPAR1, LPAR2, LPCAT2
49. LPCAT3, LPIN2, LPP, LPXN, LRATD2, LRBA, LRCH1, LRCH4, LRFN1, LRP10, LRP2, LRP4, LRP5, LRP8, LRPAP1, LRPPRC, LRRC15, LRRC17, LRRC47, LRRC57, LRRC59, LRRC8C, LRRC8D, LRRC8E, LRRC9, LRRD1, LRRFIP1, LRRFIP2, LRRN4, LRSAM1, LRWD1, LSAMP, LSM12, LSM14A, LSM14B, LSM2, LSM4, LSM5, LSM6, LSM7, LSP1, LSS, LTA4H, LTBP1, LTBP2, LTBP3, LTBP4, LTF, LTN1, LTV1
50. LUC7L3, LUM, LURAP1L, LXN, LY6D, LY6E, LY75, LYAR, LYN, LYPD1, LYPD2, LYPD3, LYPLA1, LYPLA2, LYPLAL1, LYRM4, LYZ, LZTS1, LZTS3, M6PR, MACC1, MACF1, MACROD1, MAD2L1BP, MAEA, MAFF, MAGEA10, MAGEA11, MAGEA4, MAGEB2, MAGEB5, MAGEC1, MAGEC2, MAGED2, MAGEE1, MAGI1, MAGOH, MAGOHB, MAGT1, MAIP1, MAK16, MAL2, MAN1A1, MAN1B1, MAN2A1, MAN2B1, MANBA, MAP1B, MAP1LC3B, MAP1S
51. MAP2K1, MAP2K2, MAP2K3, MAP2K4, MAP3K20, MAP3K6, MAP4, MAP6D1, MAP7, MAP7D1, MAP7D2, MAPK1, MAPK10, MAPK13, MAPK14, MAPK15, MAPK1IP1L, MAPK3, MAPKAP1, MAPKAPK5, MAPKBP1, MAPRE1, MAPRE2, MAPRE3, MARCKS, MARCKSL1, MARK2, MARK3, MARK4, MARS1, MARVELD2, MARVELD3, MASP1, MAT1A, MAT2A, MAT2B, MATN2, MATN3, MAVS, MB, MBD2, MBD3, MBLAC2, MBNL1, MBOAT2, MBOAT7, MBP, MBTPS1, MCCC2, MCF2L2
52. MCFD2, MCM2, MCM3, MCM5, MCM6, MCM7, MCTS1, MCU, MDC1, MDK, MDN1, ME1, MEAK7, MED1, MED10, MED11, MED13, MED18, MED20, MED21, MED22, MED24, MED30, MED31, MED4, MED8, MELTF, MEMO1, MEPCE, MERTK, MESD, MET, METRNL, METTL1, MFAP2, MFAP5, MFF, MFGE8, MFN1, MFSD1, MFSD10, MFSD12, MFSD14B, MFSD6, MGAT1, MGAT5, MGLL, MGME1, MGMT, MGP
53. MGST1, MGST3, MIA, MICA, MICAL1, MICAL3, MICALL1, MICB, MICOS10, MICU2, MID1, MIDN, MIEN1, MIF, MIOS, MITD1, MIX23, MKI67, MLEC, MLF2, MLLT11, MLPH, MMAA, MMAB, MME, MMGT1, MMP1, MMP11, MMP13, MMP14, MMP19, MMP2, MMP28, MMP7, MMS19, MNDA, MOB1A, MOB3A, MOB4, MOCS2, MOG, MOGS, MORC3, MOV10, MOXD1, MPC2, MPDU1, MPG, MPHOSPH10, MPHOSPH6